Irr regulon
Silicibacter pomeroyi DSS-3, RegPrecise 3

Biological process: Iron homeostasis
Effector: Heme
Regulator family: FUR
Regulator locus tag: SPOA0445
Regulog: Irr - Rhodobacterales
Regulator type: Transcription factor
Regulation mode: repressor
Size: 4 genes in 4 operons
Method: comparative genomics reconstruction; positions are relative to the first gene's start codon

Regulated operons:
Operon iscR
  Site: ATCTTAGAATGGTTCTAAGTC at -121 (score 5.2)
  iscR (SPO2025): Iron-sulfur cluster regulator IscR
Operon fssA
  Site: TCTTTAGAACCGTTCCAAAGT at -76 (score 5.7)
  fssA (SPO0382): putative nifU-like iron-sulphur cluster scaffold protein
Operon mbfA
  Site: ATCTTGGAATCATTCTAAATT at -32 (score 5.8)
  mbfA (SPO3842): membrane-bound ferritin
Operon ccpA
  Site: ATGTTAGAATGATTCTAATCG at -72 (score 5.3)
  ccpA (SPO0330): Cytochrome c551 peroxidase (EC 1.11.1.5)
